Curated chemical-gene interactions, Comparative Toxicogenomics Database (part 7 of 10)
Organism: Homo sapiens

- [Cyclosporine co-treated with the compound co-treated with Deoxycholic Acid co-treated with Chenodeoxycholic Acid co-treated with Glycodeoxycholic Acid co-treated with Glycocholic Acid] results in increased expression of MAP2K2 mRNA (PMID 32152650)
- [the compound co-treated with Deoxycholic Acid co-treated with Chenodeoxycholic Acid co-treated with Glycodeoxycholic Acid co-treated with Glycocholic Acid co-treated with Acetaminophen] results in increased expression of MAP2K2 mRNA (PMID 33819548)
- [the compound co-treated with Deoxycholic Acid co-treated with Chenodeoxycholic Acid co-treated with Glycodeoxycholic Acid co-treated with Glycocholic Acid co-treated with Tartrazine] results in increased expression of MAP2K2 mRNA (PMID 33819548)
- [Atazanavir Sulfate co-treated with the compound co-treated with Deoxycholic Acid co-treated with Chenodeoxycholic Acid co-treated with Glycodeoxycholic Acid co-treated with Glycocholic Acid] results in decreased expression of MAP2K6 mRNA (PMID 32152650)
- [Cyclosporine co-treated with the compound co-treated with Deoxycholic Acid co-treated with Chenodeoxycholic Acid co-treated with Glycodeoxycholic Acid co-treated with Glycocholic Acid] results in decreased expression of MAP2K6 mRNA (PMID 32152650)
- [the compound co-treated with Deoxycholic Acid co-treated with Chenodeoxycholic Acid co-treated with Glycodeoxycholic Acid co-treated with Glycocholic Acid co-treated with 6-hydroxy-5-((p- sulfophenyl)azo)-2-naphthalenesulfonic acid disodium salt] results in increased expression of MAP2K6 mRNA (PMID 33819548)
- [the compound co-treated with Deoxycholic Acid co-treated with Chenodeoxycholic Acid co-treated with Glycodeoxycholic Acid co-treated with Glycocholic Acid co-treated with Acetaminophen] results in decreased expression of MAP2K6 mRNA (PMID 33819548)
- [the compound co-treated with Deoxycholic Acid co-treated with Chenodeoxycholic Acid co-treated with Glycodeoxycholic Acid co-treated with Glycocholic Acid co-treated with Tartrazine] results in decreased expression of MAP2K6 mRNA (PMID 33819548)
- [the compound co-treated with Deoxycholic Acid co-treated with Chenodeoxycholic Acid co-treated with Glycodeoxycholic Acid co-treated with Glycocholic Acid co-treated with Triclosan] results in decreased expression of MAP2K6 mRNA (PMID 33819548)
- [nefazodone co-treated with the compound co-treated with Deoxycholic Acid co-treated with Chenodeoxycholic Acid co-treated with Glycodeoxycholic Acid co-treated with Glycocholic Acid] results in decreased expression of MAP2K6 mRNA (PMID 32152650)
- [the compound co-treated with Deoxycholic Acid co-treated with Chenodeoxycholic Acid co-treated with Glycodeoxycholic Acid co-treated with Glycocholic Acid co-treated with Acetaminophen] results in decreased expression of MAP3K5 mRNA (PMID 33819548)
- [the compound co-treated with Deoxycholic Acid co-treated with Chenodeoxycholic Acid co-treated with Glycodeoxycholic Acid co-treated with Glycocholic Acid co-treated with Tartrazine] results in increased expression of MAP3K5 mRNA (PMID 33819548)
- 2-(2-amino-3-methoxyphenyl)-4H-1-benzopyran-4-one inhibits the reaction [the compound results in increased activity of MAPK1 protein] (PMID 21507240)
- 2-(2-amino-3-methoxyphenyl)-4H-1-benzopyran-4-one inhibits the reaction [the compound results in increased activity of MAPK3 protein] (PMID 21507240)
- [Cyclosporine co-treated with the compound co-treated with Deoxycholic Acid co-treated with Chenodeoxycholic Acid co-treated with Glycodeoxycholic Acid co-treated with Glycocholic Acid] results in increased expression of MAPK9 mRNA (PMID 32152650)
- [Atazanavir Sulfate co-treated with the compound co-treated with Deoxycholic Acid co-treated with Chenodeoxycholic Acid co-treated with Glycodeoxycholic Acid co-treated with Glycocholic Acid] results in increased expression of MAPKAPK3 mRNA (PMID 32152650)
- [Cyclosporine co-treated with the compound co-treated with Deoxycholic Acid co-treated with Chenodeoxycholic Acid co-treated with Glycodeoxycholic Acid co-treated with Glycocholic Acid] results in increased expression of MAPKAPK3 mRNA (PMID 32152650)
- [the compound co-treated with Deoxycholic Acid co-treated with Chenodeoxycholic Acid co-treated with Glycodeoxycholic Acid co-treated with Glycocholic Acid co-treated with Acetaminophen] results in increased expression of MAPKAPK3 mRNA (PMID 33819548)
- [the compound co-treated with Deoxycholic Acid co-treated with Chenodeoxycholic Acid co-treated with Glycodeoxycholic Acid co-treated with Glycocholic Acid co-treated with Tartrazine] results in increased expression of MAPKAPK3 mRNA (PMID 33819548)
- [nefazodone co-treated with the compound co-treated with Deoxycholic Acid co-treated with Chenodeoxycholic Acid co-treated with Glycodeoxycholic Acid co-treated with Glycocholic Acid] results in increased expression of MAPKAPK3 mRNA (PMID 32152650)
- 2-(2-amino-3-methoxyphenyl)-4H-1-benzopyran-4-one inhibits the reaction [the compound results in increased phosphorylation of MCL1 protein] (PMID 21507240)
- [the compound results in increased phosphorylation of MCL1 protein] which results in decreased degradation of MCL1 protein (PMID 21507240)
- [6-hydroxy-5-((p- sulfophenyl)azo)-2-naphthalenesulfonic acid disodium salt co-treated with the compound co-treated with Deoxycholic Acid co-treated with Chenodeoxycholic Acid co-treated with Glycodeoxycholic Acid co-treated with Glycocholic Acid] results in decreased expression of MCTP1 mRNA (PMID 34589561)
- [Tartrazine co-treated with the compound co-treated with Deoxycholic Acid co-treated with Chenodeoxycholic Acid co-treated with Glycodeoxycholic Acid co-treated with Glycocholic Acid] results in increased expression of MEDAG mRNA (PMID 34589561)
- [the compound co-treated with Deoxycholic Acid co-treated with Chenodeoxycholic Acid co-treated with Glycodeoxycholic Acid co-treated with Glycocholic Acid] results in increased expression of MFSD2A mRNA (PMID 34589561)
- [the compound co-treated with Deoxycholic Acid co-treated with Chenodeoxycholic Acid co-treated with Glycodeoxycholic Acid co-treated with Glycocholic Acid co-treated with 6-hydroxy-5-((p- sulfophenyl)azo)-2-naphthalenesulfonic acid disodium salt] results in increased expression of MGST1 mRNA (PMID 33819548)
- [the compound co-treated with Deoxycholic Acid co-treated with Chenodeoxycholic Acid co-treated with Glycodeoxycholic Acid co-treated with Glycocholic Acid co-treated with Acetaminophen] results in decreased expression of MGST1 mRNA (PMID 33819548)
- [the compound co-treated with Deoxycholic Acid co-treated with Chenodeoxycholic Acid co-treated with Glycodeoxycholic Acid co-treated with Glycocholic Acid co-treated with Tartrazine] results in increased expression of MGST1 mRNA (PMID 33819548)
- [Cyclosporine co-treated with the compound co-treated with Deoxycholic Acid co-treated with Chenodeoxycholic Acid co-treated with Glycodeoxycholic Acid co-treated with Glycocholic Acid] results in decreased expression of MGST2 mRNA (PMID 32152650)
- [the compound co-treated with Deoxycholic Acid co-treated with Chenodeoxycholic Acid co-treated with Glycodeoxycholic Acid co-treated with Glycocholic Acid co-treated with Acetaminophen] results in decreased expression of MGST2 mRNA (PMID 33819548)
- [the compound co-treated with Deoxycholic Acid co-treated with Chenodeoxycholic Acid co-treated with Glycodeoxycholic Acid co-treated with Glycocholic Acid co-treated with Cyclosporine] results in decreased expression of MGST2 mRNA (PMID 33819548)
- [the compound co-treated with Deoxycholic Acid co-treated with Chenodeoxycholic Acid co-treated with Glycodeoxycholic Acid co-treated with Glycocholic Acid co-treated with nefazodone] results in decreased expression of MGST2 mRNA (PMID 33819548)
- [nefazodone co-treated with the compound co-treated with Deoxycholic Acid co-treated with Chenodeoxycholic Acid co-treated with Glycodeoxycholic Acid co-treated with Glycocholic Acid] results in decreased expression of MGST2 mRNA (PMID 32152650)
- [Atazanavir Sulfate co-treated with the compound co-treated with Deoxycholic Acid co-treated with Chenodeoxycholic Acid co-treated with Glycodeoxycholic Acid co-treated with Glycocholic Acid] results in increased expression of MLKL mRNA (PMID 32152650)
- [Cyclosporine co-treated with the compound co-treated with Deoxycholic Acid co-treated with Chenodeoxycholic Acid co-treated with Glycodeoxycholic Acid co-treated with Glycocholic Acid] results in increased expression of MLKL mRNA (PMID 32152650)
- [the compound co-treated with Deoxycholic Acid co-treated with Chenodeoxycholic Acid co-treated with Glycodeoxycholic Acid co-treated with Glycocholic Acid co-treated with Acetaminophen] results in decreased expression of MLKL mRNA (PMID 33819548)
- [the compound co-treated with Deoxycholic Acid co-treated with Chenodeoxycholic Acid co-treated with Glycodeoxycholic Acid co-treated with Glycocholic Acid co-treated with Atazanavir Sulfate] results in increased expression of MLKL mRNA (PMID 33819548)
- [the compound co-treated with Deoxycholic Acid co-treated with Chenodeoxycholic Acid co-treated with Glycodeoxycholic Acid co-treated with Glycocholic Acid co-treated with Cyclosporine] results in increased expression of MLKL mRNA (PMID 33819548)
- [the compound co-treated with Deoxycholic Acid co-treated with Chenodeoxycholic Acid co-treated with Glycodeoxycholic Acid co-treated with Glycocholic Acid co-treated with Tartrazine] results in increased expression of MLKL mRNA (PMID 33819548)
- [nefazodone co-treated with the compound co-treated with Deoxycholic Acid co-treated with Chenodeoxycholic Acid co-treated with Glycodeoxycholic Acid co-treated with Glycocholic Acid] results in increased expression of MLKL mRNA (PMID 32152650)
- [Tartrazine co-treated with the compound co-treated with Deoxycholic Acid co-treated with Chenodeoxycholic Acid co-treated with Glycodeoxycholic Acid co-treated with Glycocholic Acid] results in increased expression of MMP1 mRNA (PMID 34589561)
- [Acetaminophen co-treated with the compound co-treated with Deoxycholic Acid co-treated with Chenodeoxycholic Acid co-treated with Glycodeoxycholic Acid co-treated with Glycocholic Acid] results in increased expression of MMP10 mRNA (PMID 34589561)
- [the compound co-treated with Deoxycholic Acid co-treated with Chenodeoxycholic Acid co-treated with Glycodeoxycholic Acid co-treated with Glycocholic Acid] results in increased expression of MMP10 mRNA (PMID 34589561)
- [Tartrazine co-treated with the compound co-treated with Deoxycholic Acid co-treated with Chenodeoxycholic Acid co-treated with Glycodeoxycholic Acid co-treated with Glycocholic Acid] results in increased expression of MMP10 mRNA (PMID 34589561)
- [Triclosan co-treated with the compound co-treated with Deoxycholic Acid co-treated with Chenodeoxycholic Acid co-treated with Glycodeoxycholic Acid co-treated with Glycocholic Acid] results in increased expression of MMP10 mRNA (PMID 34589561)
- [the compound co-treated with Deoxycholic Acid co-treated with Chenodeoxycholic Acid co-treated with Glycodeoxycholic Acid co-treated with Glycocholic Acid co-treated with Acetaminophen] results in decreased expression of MMUT mRNA (PMID 33819548)
- [the compound co-treated with Deoxycholic Acid co-treated with Chenodeoxycholic Acid co-treated with Glycodeoxycholic Acid co-treated with Glycocholic Acid co-treated with Atazanavir Sulfate] results in decreased expression of MMUT mRNA (PMID 33819548)
- [the compound co-treated with Deoxycholic Acid co-treated with Chenodeoxycholic Acid co-treated with Glycodeoxycholic Acid co-treated with Glycocholic Acid co-treated with Cyclosporine] results in decreased expression of MMUT mRNA (PMID 33819548)
- [the compound co-treated with Deoxycholic Acid co-treated with Chenodeoxycholic Acid co-treated with Glycodeoxycholic Acid co-treated with Glycocholic Acid co-treated with nefazodone] results in decreased expression of MMUT mRNA (PMID 33819548)
- [the compound co-treated with Deoxycholic Acid co-treated with Chenodeoxycholic Acid co-treated with Glycodeoxycholic Acid co-treated with Glycocholic Acid co-treated with Tartrazine] results in decreased expression of MMUT mRNA (PMID 33819548)
- [the compound co-treated with Deoxycholic Acid co-treated with Chenodeoxycholic Acid co-treated with Glycodeoxycholic Acid co-treated with Glycocholic Acid] results in decreased expression of MMUT mRNA (PMID 33819548)
- [the compound co-treated with Deoxycholic Acid co-treated with Chenodeoxycholic Acid co-treated with Glycodeoxycholic Acid co-treated with Glycocholic Acid] results in decreased expression of MRC1 mRNA (PMID 34589561)
- [Triclosan co-treated with the compound co-treated with Deoxycholic Acid co-treated with Chenodeoxycholic Acid co-treated with Glycodeoxycholic Acid co-treated with Glycocholic Acid] results in decreased expression of MRC1 mRNA (PMID 34589561)
- [the compound co-treated with Deoxycholic Acid co-treated with Chenodeoxycholic Acid co-treated with Glycodeoxycholic Acid co-treated with Glycocholic Acid co-treated with 6-hydroxy-5-((p- sulfophenyl)azo)-2-naphthalenesulfonic acid disodium salt] results in decreased expression of MTTP mRNA (PMID 33819548)
- [the compound co-treated with Deoxycholic Acid co-treated with Chenodeoxycholic Acid co-treated with Glycodeoxycholic Acid co-treated with Glycocholic Acid co-treated with Acetaminophen] results in decreased expression of MTTP mRNA (PMID 33819548)
- [the compound co-treated with Deoxycholic Acid co-treated with Chenodeoxycholic Acid co-treated with Glycodeoxycholic Acid co-treated with Glycocholic Acid co-treated with Atazanavir Sulfate] results in decreased expression of MTTP mRNA (PMID 33819548)
- [the compound co-treated with Deoxycholic Acid co-treated with Chenodeoxycholic Acid co-treated with Glycodeoxycholic Acid co-treated with Glycocholic Acid co-treated with Cyclosporine] results in decreased expression of MTTP mRNA (PMID 33819548)
- [the compound co-treated with Deoxycholic Acid co-treated with Chenodeoxycholic Acid co-treated with Glycodeoxycholic Acid co-treated with Glycocholic Acid co-treated with nefazodone] results in decreased expression of MTTP mRNA (PMID 33819548)
- [the compound co-treated with Deoxycholic Acid co-treated with Chenodeoxycholic Acid co-treated with Glycodeoxycholic Acid co-treated with Glycocholic Acid co-treated with Tartrazine] results in decreased expression of MTTP mRNA (PMID 33819548)
- [the compound co-treated with Deoxycholic Acid co-treated with Chenodeoxycholic Acid co-treated with Glycodeoxycholic Acid co-treated with Glycocholic Acid] results in decreased expression of MTTP mRNA (PMID 33819548)
- [Tartrazine co-treated with the compound co-treated with Deoxycholic Acid co-treated with Chenodeoxycholic Acid co-treated with Glycodeoxycholic Acid co-treated with Glycocholic Acid] results in decreased expression of MTTP mRNA (PMID 34589561)
- [Triclosan co-treated with the compound co-treated with Deoxycholic Acid co-treated with Chenodeoxycholic Acid co-treated with Glycodeoxycholic Acid co-treated with Glycocholic Acid] results in increased expression of MX1 mRNA (PMID 34589561)
- [Triclosan co-treated with the compound co-treated with Deoxycholic Acid co-treated with Chenodeoxycholic Acid co-treated with Glycodeoxycholic Acid co-treated with Glycocholic Acid] results in increased expression of MX2 mRNA (PMID 34589561)
- [6-hydroxy-5-((p- sulfophenyl)azo)-2-naphthalenesulfonic acid disodium salt co-treated with the compound co-treated with Deoxycholic Acid co-treated with Chenodeoxycholic Acid co-treated with Glycodeoxycholic Acid co-treated with Glycocholic Acid] results in increased expression of MYOT mRNA (PMID 34589561)
- [the compound co-treated with Deoxycholic Acid co-treated with Chenodeoxycholic Acid co-treated with Glycodeoxycholic Acid co-treated with Glycocholic Acid] results in increased expression of NCF2 mRNA (PMID 34589561)
- [Acetaminophen co-treated with the compound co-treated with Deoxycholic Acid co-treated with Chenodeoxycholic Acid co-treated with Glycodeoxycholic Acid co-treated with Glycocholic Acid] results in increased expression of NEBL mRNA (PMID 34589561)
- [6-hydroxy-5-((p- sulfophenyl)azo)-2-naphthalenesulfonic acid disodium salt co-treated with the compound co-treated with Deoxycholic Acid co-treated with Chenodeoxycholic Acid co-treated with Glycodeoxycholic Acid co-treated with Glycocholic Acid] results in increased expression of NEFL mRNA (PMID 34589561)
- [the compound co-treated with Deoxycholic Acid co-treated with Chenodeoxycholic Acid co-treated with Glycodeoxycholic Acid co-treated with Glycocholic Acid] results in increased expression of NEFL mRNA (PMID 34589561)
- [the compound co-treated with Deoxycholic Acid co-treated with Chenodeoxycholic Acid co-treated with Glycodeoxycholic Acid co-treated with Glycocholic Acid co-treated with Atazanavir Sulfate] results in increased expression of NFXL1 mRNA (PMID 33819548)
- [the compound co-treated with Deoxycholic Acid co-treated with Chenodeoxycholic Acid co-treated with Glycodeoxycholic Acid co-treated with Glycocholic Acid co-treated with Cyclosporine] results in increased expression of NFXL1 mRNA (PMID 33819548)
- [the compound co-treated with Deoxycholic Acid co-treated with Chenodeoxycholic Acid co-treated with Glycodeoxycholic Acid co-treated with Glycocholic Acid co-treated with nefazodone] results in increased expression of NFXL1 mRNA (PMID 33819548)
- Acetylcysteine inhibits the reaction [the compound results in decreased expression of NOS3 mRNA] (PMID 19837105)
- Acetylcysteine inhibits the reaction [the compound results in decreased expression of NOS3 protein] (PMID 19837105)
- Calcimycin inhibits the reaction [the compound results in decreased expression of NOS3 mRNA] (PMID 19837105, 20020783)
- [the compound results in decreased expression of NOS3 protein] which results in decreased abundance of Nitric Oxide (PMID 20020783)
- Ubiquinone inhibits the reaction [the compound results in decreased expression of NOS3] (PMID 20020783)
- Ubiquinone inhibits the reaction [the compound results in decreased expression of NOS3 mRNA] (PMID 20020783)
- Ubiquinone inhibits the reaction [the compound results in decreased expression of NOS3 protein] (PMID 20020783)
- [Cyclosporine co-treated with the compound co-treated with Deoxycholic Acid co-treated with Chenodeoxycholic Acid co-treated with Glycodeoxycholic Acid co-treated with Glycocholic Acid] results in decreased expression of NQO1 mRNA (PMID 32152650)
- [Cyclosporine co-treated with the compound co-treated with Deoxycholic Acid co-treated with Chenodeoxycholic Acid co-treated with Glycodeoxycholic Acid co-treated with Glycocholic Acid] results in increased expression of NQO2 mRNA (PMID 32152650)
- [the compound co-treated with Deoxycholic Acid co-treated with Chenodeoxycholic Acid co-treated with Glycodeoxycholic Acid co-treated with Glycocholic Acid co-treated with Acetaminophen] results in decreased expression of NR0B2 mRNA (PMID 33819548)
- [the compound co-treated with Deoxycholic Acid co-treated with Chenodeoxycholic Acid co-treated with Glycodeoxycholic Acid co-treated with Glycocholic Acid co-treated with Tartrazine] results in decreased expression of NR0B2 mRNA (PMID 33819548)
- [the compound co-treated with Deoxycholic Acid co-treated with Chenodeoxycholic Acid co-treated with Glycodeoxycholic Acid co-treated with Glycocholic Acid co-treated with Triclosan] results in increased expression of NR0B2 mRNA (PMID 33819548)
- [the compound co-treated with Deoxycholic Acid co-treated with Chenodeoxycholic Acid co-treated with Glycodeoxycholic Acid co-treated with Glycocholic Acid] results in increased expression of NR0B2 mRNA (PMID 33819548)
- [the compound co-treated with Deoxycholic Acid co-treated with Chenodeoxycholic Acid co-treated with Glycodeoxycholic Acid co-treated with Glycocholic Acid co-treated with Cyclosporine] results in increased expression of NR1H2 mRNA (PMID 33819548)
- [the compound co-treated with Deoxycholic Acid co-treated with Chenodeoxycholic Acid co-treated with Glycodeoxycholic Acid co-treated with Glycocholic Acid co-treated with nefazodone] results in increased expression of NR1H2 mRNA (PMID 33819548)
- [the compound co-treated with Deoxycholic Acid co-treated with Chenodeoxycholic Acid co-treated with Glycodeoxycholic Acid co-treated with Glycocholic Acid co-treated with Acetaminophen] results in decreased expression of NR1H3 mRNA (PMID 33819548)
- [the compound co-treated with Deoxycholic Acid co-treated with Chenodeoxycholic Acid co-treated with Glycodeoxycholic Acid co-treated with Glycocholic Acid co-treated with Atazanavir Sulfate] results in decreased expression of NR1H3 mRNA (PMID 33819548)
- [the compound co-treated with Deoxycholic Acid co-treated with Chenodeoxycholic Acid co-treated with Glycodeoxycholic Acid co-treated with Glycocholic Acid co-treated with Cyclosporine] results in decreased expression of NR1H3 mRNA (PMID 33819548)
- [the compound co-treated with Deoxycholic Acid co-treated with Chenodeoxycholic Acid co-treated with Glycodeoxycholic Acid co-treated with Glycocholic Acid co-treated with nefazodone] results in decreased expression of NR1H3 mRNA (PMID 33819548)
- [Atazanavir Sulfate co-treated with the compound co-treated with Deoxycholic Acid co-treated with Chenodeoxycholic Acid co-treated with Glycodeoxycholic Acid co-treated with Glycocholic Acid] results in decreased expression of NR1H4 mRNA (PMID 32152650)
- [Cyclosporine co-treated with the compound co-treated with Deoxycholic Acid co-treated with Chenodeoxycholic Acid co-treated with Glycodeoxycholic Acid co-treated with Glycocholic Acid] results in decreased expression of NR1H4 mRNA (PMID 32152650)
- [the compound co-treated with Deoxycholic Acid co-treated with Chenodeoxycholic Acid co-treated with Glycodeoxycholic Acid co-treated with Glycocholic Acid co-treated with Acetaminophen] results in decreased expression of NR1H4 mRNA (PMID 33819548)
- [the compound co-treated with Deoxycholic Acid co-treated with Chenodeoxycholic Acid co-treated with Glycodeoxycholic Acid co-treated with Glycocholic Acid co-treated with Tartrazine] results in decreased expression of NR1H4 mRNA (PMID 33819548)
- [the compound co-treated with Deoxycholic Acid co-treated with Chenodeoxycholic Acid co-treated with Glycodeoxycholic Acid co-treated with Glycocholic Acid co-treated with Triclosan] results in decreased expression of NR1H4 mRNA (PMID 33819548)
- [nefazodone co-treated with the compound co-treated with Deoxycholic Acid co-treated with Chenodeoxycholic Acid co-treated with Glycodeoxycholic Acid co-treated with Glycocholic Acid] results in decreased expression of NR1H4 mRNA (PMID 32152650)
- [Atazanavir Sulfate co-treated with the compound co-treated with Deoxycholic Acid co-treated with Chenodeoxycholic Acid co-treated with Glycodeoxycholic Acid co-treated with Glycocholic Acid] results in decreased expression of NR1I2 mRNA (PMID 32152650)
- [Cyclosporine co-treated with the compound co-treated with Deoxycholic Acid co-treated with Chenodeoxycholic Acid co-treated with Glycodeoxycholic Acid co-treated with Glycocholic Acid] results in decreased expression of NR1I2 mRNA (PMID 32152650)
- [the compound co-treated with Deoxycholic Acid co-treated with Chenodeoxycholic Acid co-treated with Glycodeoxycholic Acid co-treated with Glycocholic Acid co-treated with Acetaminophen] results in decreased expression of NR1I2 mRNA (PMID 33819548)
- [the compound co-treated with Deoxycholic Acid co-treated with Chenodeoxycholic Acid co-treated with Glycodeoxycholic Acid co-treated with Glycocholic Acid co-treated with Tartrazine] results in decreased expression of NR1I2 mRNA (PMID 33819548)
- [Atazanavir Sulfate co-treated with the compound co-treated with Deoxycholic Acid co-treated with Chenodeoxycholic Acid co-treated with Glycodeoxycholic Acid co-treated with Glycocholic Acid] results in decreased expression of NR1I3 mRNA (PMID 32152650)
- [Cyclosporine co-treated with the compound co-treated with Deoxycholic Acid co-treated with Chenodeoxycholic Acid co-treated with Glycodeoxycholic Acid co-treated with Glycocholic Acid] results in decreased expression of NR1I3 mRNA (PMID 32152650)
- [the compound co-treated with Deoxycholic Acid co-treated with Chenodeoxycholic Acid co-treated with Glycodeoxycholic Acid co-treated with Glycocholic Acid co-treated with Acetaminophen] results in decreased expression of NR1I3 mRNA (PMID 33819548)
- [the compound co-treated with Deoxycholic Acid co-treated with Chenodeoxycholic Acid co-treated with Glycodeoxycholic Acid co-treated with Glycocholic Acid co-treated with Tartrazine] results in decreased expression of NR1I3 mRNA (PMID 33819548)
- [the compound co-treated with Deoxycholic Acid co-treated with Chenodeoxycholic Acid co-treated with Glycodeoxycholic Acid co-treated with Glycocholic Acid co-treated with Triclosan] results in decreased expression of NR1I3 mRNA (PMID 33819548)
- [nefazodone co-treated with the compound co-treated with Deoxycholic Acid co-treated with Chenodeoxycholic Acid co-treated with Glycodeoxycholic Acid co-treated with Glycocholic Acid] results in decreased expression of NR1I3 mRNA (PMID 32152650)
- [Triclosan co-treated with the compound co-treated with Deoxycholic Acid co-treated with Chenodeoxycholic Acid co-treated with Glycodeoxycholic Acid co-treated with Glycocholic Acid] results in increased expression of OAS1 mRNA (PMID 34589561)
- [Triclosan co-treated with the compound co-treated with Deoxycholic Acid co-treated with Chenodeoxycholic Acid co-treated with Glycodeoxycholic Acid co-treated with Glycocholic Acid] results in increased expression of OAS2 mRNA (PMID 34589561)
- [Triclosan co-treated with the compound co-treated with Deoxycholic Acid co-treated with Chenodeoxycholic Acid co-treated with Glycodeoxycholic Acid co-treated with Glycocholic Acid] results in increased expression of OASL mRNA (PMID 34589561)
- [6-hydroxy-5-((p- sulfophenyl)azo)-2-naphthalenesulfonic acid disodium salt co-treated with the compound co-treated with Deoxycholic Acid co-treated with Chenodeoxycholic Acid co-treated with Glycodeoxycholic Acid co-treated with Glycocholic Acid] results in increased expression of OLMALINC mRNA (PMID 34589561)
- [the compound co-treated with Deoxycholic Acid co-treated with Chenodeoxycholic Acid co-treated with Glycodeoxycholic Acid co-treated with Glycocholic Acid] results in decreased expression of OTC mRNA (PMID 34589561)
- [Tartrazine co-treated with the compound co-treated with Deoxycholic Acid co-treated with Chenodeoxycholic Acid co-treated with Glycodeoxycholic Acid co-treated with Glycocholic Acid] results in decreased expression of OTC mRNA (PMID 34589561)
- [Triclosan co-treated with the compound co-treated with Deoxycholic Acid co-treated with Chenodeoxycholic Acid co-treated with Glycodeoxycholic Acid co-treated with Glycocholic Acid] results in decreased expression of OTC mRNA (PMID 34589561)
- [the compound co-treated with Deoxycholic Acid co-treated with Chenodeoxycholic Acid co-treated with Glycodeoxycholic Acid co-treated with Glycocholic Acid] results in increased expression of PAGE4 mRNA (PMID 34589561)
- [the compound co-treated with Deoxycholic Acid co-treated with Chenodeoxycholic Acid co-treated with Glycodeoxycholic Acid co-treated with Glycocholic Acid co-treated with 6-hydroxy-5-((p- sulfophenyl)azo)-2-naphthalenesulfonic acid disodium salt] results in increased expression of PAH mRNA (PMID 33819548)
- [the compound co-treated with Deoxycholic Acid co-treated with Chenodeoxycholic Acid co-treated with Glycodeoxycholic Acid co-treated with Glycocholic Acid co-treated with Acetaminophen] results in decreased expression of PAH mRNA (PMID 33819548)
- [the compound co-treated with Deoxycholic Acid co-treated with Chenodeoxycholic Acid co-treated with Glycodeoxycholic Acid co-treated with Glycocholic Acid co-treated with Atazanavir Sulfate] results in decreased expression of PAH mRNA (PMID 33819548)
- [the compound co-treated with Deoxycholic Acid co-treated with Chenodeoxycholic Acid co-treated with Glycodeoxycholic Acid co-treated with Glycocholic Acid co-treated with Cyclosporine] results in decreased expression of PAH mRNA (PMID 33819548)
- [the compound co-treated with Deoxycholic Acid co-treated with Chenodeoxycholic Acid co-treated with Glycodeoxycholic Acid co-treated with Glycocholic Acid co-treated with nefazodone] results in decreased expression of PAH mRNA (PMID 33819548)
- [the compound co-treated with Deoxycholic Acid co-treated with Chenodeoxycholic Acid co-treated with Glycodeoxycholic Acid co-treated with Glycocholic Acid co-treated with Tartrazine] results in decreased expression of PAH mRNA (PMID 33819548)
- [the compound co-treated with Deoxycholic Acid co-treated with Chenodeoxycholic Acid co-treated with Glycodeoxycholic Acid co-treated with Glycocholic Acid] results in decreased expression of PAH mRNA (PMID 33819548)
- [the compound co-treated with Deoxycholic Acid co-treated with Chenodeoxycholic Acid co-treated with Glycodeoxycholic Acid co-treated with Glycocholic Acid] results in increased expression of PALMD mRNA (PMID 34589561)

Compound: Glycochenodeoxycholic Acid (MeSH D005999)
